RNA-binding motif, single-stranded-interacting protein
KEGG ortholog K24990
Symbol: RBMS

Functional classification
KEGG Orthology (KO) > Brite Hierarchies > Protein families: signaling and cellular processes > Domain-containing proteins not elsewhere classified
Domain-containing proteins not elsewhere classified > Other domain-containing proteins > RRM domain-containing proteins

Genes in model organisms
Homo sapiens (human): RBMS3, RBMS1, RBMS2
Mus musculus (house mouse): Rbms3, Rbms2, Rbms1
Drosophila melanogaster (fruit fly): shep
Caenorhabditis elegans (nematode): sup-26
Rattus norvegicus (rat): Rbms2, Rbms1, Rbms3
Danio rerio (zebrafish): rbms1b, rbms2a, rbms2b, rbms1a, rbms3

References
Kanaoka Y and Nojima H. SCR: novel human suppressors of cdc2/cdc13 mutants of Schizosaccharomyces pombe harbour motifs for RNA binding proteins. Nucleic Acids Res 22:2687-93 (1994) PMID:8041632
Penkov D et al. Cloning of a human gene closely related to the genes coding for the c-myc single-strand binding proteins. Gene 243:27-36 (2000) PMID:10675610
